Causal activity model. Organism: Homo sapiens.

1. protein-membrane adaptor activity, enabled by VAPA [direct assay: PMID 19564404]
   input: OSBPL1A [PMID 19564404]
   occurs in: endoplasmic reticulum membrane [PMID 19564404]
   part of: cholesterol homeostasis [PMID 19564404]
   directly positively regulates (+) step 2 (OSBPL1A sterol sensor activity) [direct assay: PMID 19564404]
2. sterol sensor activity, enabled by OSBPL1A [direct assay: PMID 19564404]
   occurs in: endoplasmic reticulum-endosome membrane contact site [PMID 19564404]
   part of: lysosome to ER cholesterol transport (part of cholesterol homeostasis) [PMID 19564404]
   small-molecule activator (+): cholesterol (located in cytoplasmic side of endosome membrane)
   directly positively regulates (+) step 3 (protein-containing complex molecular adaptor activity) [direct assay: PMID 19564404]
3. molecular adaptor activity, enabled by protein-containing complex (made of DCTN1, RAB7A, RILP) [direct assay: PMID 19564404]
   occurs in: endosome membrane [PMID 19564404]
   part of: lysosome to ER cholesterol transport (part of cholesterol homeostasis) [PMID 19564404]
Other statements:
- cytoplasmic side of endosome membrane

Gene products: DCTN1, OSBPL1A, RAB7A, RILP, VAPA

Model: OSBPL1A sensor for cholesterol transport between late endosome/lysosome and ER (Human)